FOXP3 (forkhead box P3) (part 1 of 2)
Homo sapiens, HTRIdb

Content: experimentally verified transcription factor binding to human genes, grouped by technique and paper

Chromatin Immunoprecipitation coupled with microarray, PMID 20554955 (5140):
10470 143153 145678 147341 147791 158402 219688 283701 284219 284475 286071 28997 29053 348035 378820 388439 389064 401045 401098 401676 440137 440867 54748 55354 55389
55448 619427 641737 642316 642335 642441 643616 643675 644083 644173 644925 646767 647115 652993 653581 727775 727808 727820 727869 727916 727925 728052 728445 729008 729130
729222 729268 729574 729587 729742 729860 729984 730184 730236 730256 730257 79860 79904 AAGAB AAK1 AAMP AARS1 AARSD1 ABCA1 ABCA12 ABCA16P ABCA6 ABCA9 ABCB9 ABCC1
ABCC4 ABCD2 ABCF1 ABCG1 ABHD10 ABHD17B ABI1 ABL2 ABLIM1 ABRACL ABT1 ABTB2 ACAD11 ACAD8 ACBD4 ACLY ACMSD ACO2 ACOT13 ACOXL ACOXL-AS1 ACSL1 ACSL5 ACSM6 ACSS1
ACTA1 ACTA2 ACTBL2 ACTG1P20 ACTG1P24 ACTR3 ACTR6 ACTRT3 ACVR1 ACVR1B ACVR1C ACVR2A ACVRL1 ADAM10 ADAM12 ADAM15 ADAM17 ADAM19 ADAM23 ADAM30 ADAM32 ADAM9 ADAMTS4 ADAMTS6 ADAMTS7P1
ADAMTSL4 ADAMTSL4-AS1 ADARB1 ADARB2 ADAT2 ADCY7 ADD3 ADGB ADGRA3 ADGRB3 ADGRE1 ADGRG1 ADGRG5 ADGRG6 ADGRL1 ADGRV1 ADH5P2 ADHFE1 ADK ADO ADORA2B ADORA2BP1 ADORA3 ADPGK ADPRH
ADRB1 ADSS2 ADTRP AEBP2 AEN AFDN AFDN-DT AFF1 AFF3 AFG2A AFTPH AGA AGA-DT AGAP1 AGAP3 AGAP4 AGAP7P AGFG1 AGO2 AHCYP2 AHCYP5 AHCYP7 AHI1 AHNAK AHR
AIDA AIFM1 AIG1 AIM2 AJUBA AK3 AK5 AKAP11 AKAP12 AKAP13 AKAP4 AKAP7 AKAP8 AKAP8L AKAP9 AKIRIN1 AKIRIN2 AKNA AKR1A1 AKR1B1 AKR1B1P5 AKR1C3 AKR1C7P AKR1D1 AKR1D1P1
AKR7A2P1 AKT1S1 AKT3 ALCAM ALDH16A1 ALDH1L2 ALDH7A1P4 ALG10B ALG14 ALOX15P2 ALOX5AP ALPK1 AMBRA1 AMFR AMIGO2 AMN1 AMPD3 AMZ2 AMZ2P1 ANAPC1 ANAPC10 ANAPC16 ANAPC1P2 ANG ANGPTL6
ANK1 ANK3 ANKAR ANKDD1B ANKFN1 ANKH ANKRD11 ANKRD12 ANKRD13A ANKRD13D ANKRD17 ANKRD20A19P ANKRD22 ANKRD26 ANKRD28 ANKRD30BL ANKRD34A ANKRD36BP1 ANKRD37 ANKRD40 ANKRD44 ANKRD46 ANKRD55 ANKS1A ANKS6
ANO10 ANO2 ANO3 ANO8 ANP32A ANP32A-IT1 ANTXR2 ANXA1 ANXA11 ANXA2 ANXA2R ANXA2R-AS1 ANXA2R-OT1 ANXA6 ANXA9 AOAH AOPEP AOX2P AP1AR AP1B1P1 AP1B1P2 AP2A1 AP3B1 AP3M2 AP4B1
AP4M1 AP5S1 APBB1IP APBB2 APC APEX1 API5P2 APOA1 APOBEC4 APOD APOLD1 APOM APP APPL2 AQP10 AQP7P1 AQP7P2 ARAP1 ARAP2 ARAP2-AS1 ARB2A ARF6 ARHGAP10 ARHGAP11A ARHGAP11B
ARHGAP12 ARHGAP15 ARHGAP18 ARHGAP25 ARHGAP26 ARHGAP27P2 ARHGAP35 ARHGAP42 ARHGAP5 ARHGAP9 ARHGDIB ARHGEF12 ARHGEF17 ARHGEF26 ARHGEF3 ARHGEF34P ARHGEF35 ARHGEF38 ARHGEF6 ARHGEF7 ARID1A ARID1B ARID2 ARID4A ARID4B
ARID5A ARID5B ARK2C ARK2N ARL10 ARL13B ARL17A ARL2 ARL4A ARL4C ARL5B ARL6IP5 ARL6IP6 ARL8B ARMC2 ARMH1 ARNT ARPC1B ARPC2 ARPC5 ARRB2 ARRDC3 ARSA ARSG ARSJ
ARSK ART2P ARV1 ASAP1 ASAP1-IT1 ASAP2 ASB2 ASB3 ASB4 ASB9P1 ASCC1 ASH1L ASH1L-AS1 ASPH ASPHD2 ASPM ASPN ASPRV1 ASS1P1 ASTN1 ASXL1 ASXL2 ATAD5 ATAT1 ATE1
ATF3 ATF6B ATF7 ATF7IP ATF7IP2 ATG10 ATG12 ATG14 ATG16L1 ATG2A ATG5 ATL1 ATM ATN1 ATOSBP1 ATP10A ATP10B ATP11B ATP1A1 ATP2A2 ATP2B1 ATP2B4 ATP5F1B ATP5IF1 ATP5MC1P5
ATP5MFP2 ATP5MFP4 ATP5MFP6 ATP5PB ATP6V0A4 ATP6V1B2 ATP6V1E2 ATP6V1G2 ATP6V1G3 ATP8A1 ATP8A2 ATP8B2 ATP8B4 ATRAID ATXN1 ATXN2 ATXN7 ATXN7L1 AUH AURKB AUTS2 AVL9 AXIN2 AXL AZI2
AZIN2 B2M B3GALNT1 B3GALNT2 B3GALT4 B3GAT3 B3GAT3P1 B3GNT2 B3GNT5 B3GNT9 B4GALNT3 B4GALT1 B4GALT3 B4GALT5 BABAM2 BACE1 BACH1 BACH2 BAG6 BAHCC1 BAK1 BANK1 BARX2 BATF3 BAZ2A
BAZ2B BBS4 BBS7 BBS9 BBX BCAR3 BCAS2 BCAS3 BCAT1 BCKDHB BCL10-AS1 BCL11B BCL2 BCL2A1 BCL2L1 BCL2L11 BCL2L14 BCL2L15 BCL6 BCL9 BCL9L BDH2 BDP1 BEND3P1 BEND5
BFSP1 BICD1P1 BICDL1 BICDL2 BICRAL BID BIN2 BIRC2 BIRC3 BIVM BLM BLOC1S4 BLTP3B BLZF1 BMAL2 BMF BMI1 BMP10 BMPR1B BNC2 BNIP2 BNIP5 BOLA1 BOLA2 BOLA2B
BORCS5 BORCS6 BORCS8 BORCS8-MEF2B BPIFC BPNT1 BPTF BRAF BRCA1P1 BRD10 BRD2 BRD4 BRD7 BRDT BRI3P2 BROX BSCL2 BST1 BTBD1 BTBD19 BTBD9 BTD BTF3L4 BTG1 BTG4
BTLA BTN2A1 BTN2A2 BTN2A3P BTN3A2 BTN3A3 BTRC BUB3 BZW2 C11orf24 C12orf76 C13orf42 C14orf93 C15orf61 C17orf67 C17orf75 C18orf32 C18orf63 C1GALT1C1L C1GALT1P1 C1orf116 C1orf162 C1orf198 C1orf210 C1orf74
C1QTNF6 C1QTNF7 C1QTNF9 C2 C20orf96 C21orf91 C21orf91-OT1 C22orf42 C2CD2L C2CD3 C2orf42 C3AR1 C3orf18 C4BPA C4BPB C5orf15 C5orf34 C6orf47 C6orf62 C6orf89 C7orf25 C8orf44 C9orf85 CA5B CA6
CAB39 CABCOCO1 CACNA1C CACNA1D CACNA2D1 CACNB2 CACNB4 CACUL1 CAD CADM1 CADM2 CAGE1 CALCB CALCOCO2 CALCP CALCRL CALM1 CALM2 CALML3 CALR4P CAMK1D CAMK2D CAMK4 CAMKMT CAMLG
CAMSAP2 CAND2 CAP1 CAP2 CAPZA1 CAPZB CARD8 CARF CARINH CARMIL1 CARS1 CASC15 CASC2 CASC8 CASK CASP10 CASP2 CASP3 CASP4 CASP8 CASP9 CASTOR1 CATSPERE CBFB CBL
CBLB CBR1 CBX2 CBX3 CBX3P2 CBX8 CC2D2B CCDC102B CCDC137P1 CCDC138 CCDC141 CCDC146 CCDC148 CCDC148-AS1 CCDC158 CCDC162P CCDC163 CCDC167 CCDC170 CCDC171 CCDC191 CCDC197 CCDC3 CCDC50 CCDC59P1
CCDC6 CCDC66 CCDC82 CCDC88C CCDC90B CCDC91 CCDC97 CCL1 CCL13 CCL18 CCL3 CCL3L1 CCL3L3 CCL3P1 CCL4 CCM2 CCN4 CCN6 CCNA2 CCNB3 CCND2 CCND3 CCNG2 CCNI CCNJ
CCNK CCNT2 CCNY CCP110 CCR1 CCR10 CCR2 CCR3 CCR4 CCR5 CCR6 CCR7 CCR9 CCRL2 CCSAP CCSER1 CCSER2 CCT7P1 CD101 CD109 CD163L1 CD164 CD180 CD2 CD200R1
CD226 CD247 CD27 CD27-AS1 CD28 CD300A CD320 CD38 CD3E CD40LG CD44 CD48 CD5 CD53 CD55 CD58 CD6 CD69 CD80 CD84 CD86 CD8A CD96 CD99P1 CDC123
CDC14A CDC20B CDC25B CDC25C CDC27 CDC37L1 CDC42 CDC42EP3 CDC42SE2 CDC45 CDC6 CDC7 CDCA7 CDCA7L CDCP1 CDH1 CDH12 CDH13 CDH2 CDH4 CDHR1 CDHR3 CDK1 CDK17 CDK19
CDK5R1 CDK6 CDKAL1 CDKL1 CDKL2 CDKL4 CDKN1B CDKN2AIP CDKN2B-AS1 CDKN3 CDO1 CDR2 CDR2-DT CDV3 CDYL2 CEACAM21 CELA1 CELA2A CELF2 CEMIP2 CENATAC CENPC CENPE CENPF CENPK
CENPN CENPP CENPU CEP120 CEP128 CEP135 CEP170 CEP170P1 CEP43 CEP44 CEP63 CEP68 CEP83 CEP85 CEP85L CEP95 CERS6 CES3 CES4A CETP CFAP161 CFAP20 CFAP299 CFAP36 CFAP43
CFAP54 CFAP58 CFAP77 CFAP95 CFAP95-DT CFAP97 CFH CFL1 CFL1P1 CFLAR CFLAR-AS1 CGGBP1 CHAC2 CHCHD2P6 CHCHD5 CHD1 CHD2 CHD7 CHD9 CHI3L2 CHIC2 CHN2 CHORDC1P4 CHORDC2P CHP1
CHRM3 CHRNA4 CHRNA6 CHRNB3 CHST11 CHSY1 CHURC1 CIB2 CIBAR1P1 CIITA CILK1 CILP CIP2A CIRSR CITED2 CKAP5 CKBP1 CKS1BP2 CLASP1 CLCA2 CLCC1 CLCN1 CLCN3 CLDN16 CLDND1
CLEC16A CLEC18A CLEC18B CLEC18C CLEC1A CLEC2A CLEC2B CLEC2D CLEC4A CLEC6A CLEC9A CLECL1 CLIC1P1 CLIC5 CLINT1 CLIP4 CLK1 CLK4 CLLU1 CLLU1-AS1 CLMP CLN8 CLPX CLTA CLTC
CLYBL CMAHP CMC1 CMC2 CMSS1 CMTM6 CNBD2 CNBP CNIH1 CNIH4 CNKSR3 CNN2P6 CNOT11 CNOT6 CNOT6L CNOT8 CNPPD1 CNPY4 CNR1 CNST CNTN4 CNTNAP1 CNTNAP3 CNTNAP3B CNTRL
COA1 COA4 COA5 COG4 COIL COL11A2 COL12A1 COL15A1 COL20A1 COL24A1 COL25A1 COL25A1-DT COL4A2 COLGALT1 COLGALT2 COLQ COMMD3 COMMD7 COP1 COPB1 COPS2 COPS3 COPS4 COPZ2 COQ4
COQ8A CORO1C CORO2A CORO7 COTL1 COX10 COX16 COX18 COX6A1P2 COX6CP1 COX8C CPA6 CPB2 CPE CPEB1 CPEB3 CPEB4 CPED1 CPHL1P CPLANE1 CPNE1 CPNE8 CPOX CPPED1 CPQ
CPS1 CPSF6 CPVL CPXM2 CRADD CRB1 CRB2 CREB1 CREB3L2 CREB5 CREBBP CREG1 CREM CRLF3 CRNDE CROCC CROCCP3 CRTAM CRTC3 CRYBG1 CRYBG3 CRYL1 CSAD CSDE1 CSF2RB
CSGALNACT1 CSGALNACT2 CSKMT CSMD3 CSNK1A1 CSNK1E CSNK2B CSPP1 CSTF2T CSTL1 CSTPP1 CTAGE9 CTC1 CTCF CTDP1 CTDP1-DT CTDSPL2 CTH CTIF CTLA4 CTNNA3 CTNNB1 CTNNBIP1 CTNND1 CTPS2
CTR9 CTSC CTSH CTSL CTTNBP2 CUBN CUL2 CUL3 CUL4A CUTA CUTALP CUX2 CWC27 CXCL13 CXCL5 CXCL8 CXCR4 CXXC4 CXXC5 CYB5B CYB5R1 CYCSP38 CYCSP52 CYFIP2 CYGB
CYLD CYP19A1 CYP1A1 CYP1B1-AS1 CYP2R1 CYP51A1 CYP7B1 CYREN CYRIB CYS1 CYSLTR1 CYSLTR2 CYSTM1 CYTH1 CYTH3 CYTH4 CYTIP CYTOR DAAM1 DAB1 DAD1 DAPK1 DAPK2 DAPK3 DARS1
DCAF11 DCAF12 DCAF13 DCAF6 DCAF8 DCBLD1 DCBLD2 DCK DCLK3 DCLRE1A DCLRE1B DCN DCP2 DCPH1 DCST1 DCUN1D1 DCUN1D3 DDA1 DDI2 DDIAS DDIT4 DDO DDOST DDX17 DDX19A
DDX19B DDX23 DDX31 DDX39B DDX3X DDX4 DDX47 DDX5 DDX52 DDX59 DDX6 DDX60L DECR1 DEGS1 DEK DENND10 DENND1A DENND1B DENND2D DENND4A DENND5A DENND5B DENND6A DEPDC1B DEPDC4
DEPDC7 DERL1 DEXI DGKA DGKD DGKH DGLUCY DHPS DHRS3 DHRS7 DHRS9 DHTKD1 DHX15 DHX16 DIAPH1 DIAPH2 DIAPH3 DIDO1 DIO1 DIP2B DIPK1A DISC1 DKK2 DLEC1 DLEU1
DLEU2 DLEU7 DLG2 DLGAP1-AS1 DLGAP1-AS2 DLGAP2 DLX1 DLX2 DMAC2L DMD DMRTA2 DNAAF10 DNAAF9 DNAH14 DNAH2 DNAH7 DNAH8 DNAJA1P4 DNAJA3 DNAJC1 DNAJC10 DNAJC12 DNAJC13 DNAJC16 DNAJC18
DNAJC6 DNAJC8 DNAJC8P1 DNAL1 DND1P1 DND1P2 DNM1P40 DNM1P41 DNM2 DNM3 DNMT3B DOCK1 DOCK10 DOCK11 DOCK7 DOCK8 DOCK8-AS1 DOCK9 DOK2 DOK5 DOP1B DPAGT1 DPF3 DPH5 DPP10
DPP4 DPP6 DPRXP3 DPY19L1 DPY19L2 DPY19L2P1 DPY19L2P2 DPY19L2P3 DPYD DPYSL2 DR1 DRC8 DSE DSEL-AS1 DST DSTN DTHD1 DTNA DTNB DTNBP1 DUS2 DUSP10 DUSP16 DUSP2 DUSP22
DUSP4 DUSP5 DUSP6 DUT DYM DYNC1LI1 DYNLT1 DYNLT4 DYNLT5 DYRK1A DYRK2 DYTN DZIP3 EAPP EBF1 EBF2 EBI3 ECE1 ECHDC3 ECRG4 ECSCR ECT2 EDAR EDDM3B EDEM1
EDEM3 EDNRB EEA1 EED EEF1A1 EEF1GP7 EEF2 EEFSEC EEIG2 EEPD1 EFCAB11 EFCAB12 EFCAB5 EFCAB7 EFEMP2 EFHB EFNA3 EFNA4 EFNA5 EFNB2 EFNB3 EGLN1 EGR2 EHD4 EHMT2
EIF1AXP1 EIF2AK3 EIF2B3 EIF2D EIF2S2P5 EIF2S3 EIF3A EIF3G EIF3J EIF3J-DT EIF4A1 EIF4A1P5 EIF4E EIF4E3 EIF4G3 ELF1 ELF2 ELK3 ELK4 ELL2 ELMO1 ELMO2 ELOC ELOVL5 ELOVL6
ELP3 ELP4 EMB EMBP1 EMID1 EML2 EML3 EML4 EMSY ENC1 ENDOU ENO1 ENO2 ENPEP ENPEPP1 ENPP1 ENPP2 ENPP3 ENPP5 ENPP6 ENSA ENTHD1 ENTPD1 ENTPD1-AS1 ENTPD4
EPB41 EPB41L4A EPB41L4A-DT EPB41L5 EPC1 EPC2 EPHA3 EPHA4 EPHX4 EPN2 EPS15L1 EPSTI1 ERAP1 ERAP2 ERBB3 ERBIN ERC1 ERCC1 ERCC5 ERG ERGIC2 ERI1 ERI2 ERICH6 ERLEC1
ERLIN1 ERMN ERMP1 ERN1 ERP27 ERP29 ERP44 ESR1 ESX1 ESYT1 ESYT2 ETFA ETFBKMT ETNK1 ETS1 ETS2 ETS2-AS1 ETV3 ETV5 ETV6 ETV7 EVA1A EVI2A EVI2B EVI5
EVL EVPLL EWSR1 EXOC2 EXOC3L1 EXOC4 EXOC6 EXOC7P1 EXOSC2 EXOSC9 EXT1 EXTL2 EYA2 EYA4 EYS EZH2 EZR F2R F5 FABP3P2 FABP5P7 FABP5P9 FAF1 FAM107B FAM110C
FAM111A FAM111B FAM114A1 FAM117A FAM117B FAM120A FAM120AOS FAM120B FAM133B FAM138B FAM138F FAM13A FAM162A FAM171A1 FAM171B FAM174B FAM178B FAM184A FAM187B FAM20B FAM215B FAM234A FAM238A FAM241A FAM43A
FAM53B FAM53C FAM88D FAM91A1 FAM9B FAM9C FANCL FANCM FANK1 FARS2 FARSB FAS FASLG FAUP1 FAXDC2 FBLIM1P2 FBLN5 FBLN7 FBXL14 FBXL17 FBXL4 FBXL8 FBXO11 FBXO15 FBXO3
FBXO30 FBXO31 FBXO32 FBXO34 FBXO7 FBXO8 FBXW10B FBXW11 FBXW7 FBXW8 FBXW9 FCGR1A FCGR2A FCGR2C FCGR3A FCGR3B FCHSD2 FCMR FCRL3 FDX1 FERMT3 FERRY3 FGD2 FGD3 FGD4
FGF7P3 FGF7P6 FGF9 FGFBP2 FGFR1 FGFR1OP2 FGGY FH FHAD1 FHIP2A FHIT FILIP1L FIP1L1 FIRRM FITM1 FKBP10 FKBP14 FKBP15 FKBP3 FKBP5 FKBP6 FKBPL FLCN FLI1 FLII
FLJ13224 FLJ32255 FLJ33534 FLJ46875 FLNB FLOT1 FLT1 FMC1 FNBP1 FNDC1 FNDC3A FNDC3B FNIP1 FNIP2 FNTAP1 FOCAD FOXA2 FOXB1 FOXJ2 FOXJ3 FOXK2 FOXN2 FOXN3 FOXN3-AS1 FOXO1
FOXO3 FOXP1 FOXP3 FOXP4 FOXR1 FREM2 FRMD4A FRMD4B FRMD5 FRMD6 FRMD6-AS1 FRMD8 FRRS1 FRS2 FRYL FSAF1 FSD2 FSIP1 FST FTH1P12 FTO FURIN FUT8 FUT8-AS1 FUZ
FXYD4 FYB1 FYCO1 FYN FZD6 G0S2 G3BP2 GAB1 GAB2 GABPB1 GABPB1-IT1 GABRA4 GABRR2 GABRR3 GAD1 GADD45A GALC GALK1 GALK2 GALM GALNT1 GALNT13 GALNT2 GALNT3 GALNT4
GALNT5 GALNT7 GALNTL6 GAPDHP70 GAPDHP73 GARIN3 GARIN4 GARRE1 GAS1 GAS7 GASK1A GATA3 GATA3-AS1 GATD3 GBP2 GBP3 GBP4 GBP5 GBP7 GCH1 GCLC GCLM GCNT1 GCNT2 GCSIR
GDE1 GDPD4 GEMIN8 GEMIN8P4 GEN1 GET4 GFI1 GFOD1 GGACT GGNBP1 GGT6 GHR GID8 GIGYF2 GIMAP1 GIMAP2 GIMAP3P GIMAP5 GIMAP6 GIMAP7 GIMAP8 GIN1 GINS4 GIT2 GJA3
GJA8 GK GK3 GLB1 GLB1L3 GLCCI1 GLG1 GLI1 GLIDR GLIPR1 GLMN GLO1 GLRA3 GLRX GLRX3 GLRX5 GLS GLUD1 GLYCTK GMCL1 GMDS GMFB GNA13 GNAO1 GNAQ
GNAS GNB4 GNE GNG12 GNG14 GNG2 GNG3 GNG4 GNLY GNPAT GNPDA2 GOLGA2P10 GOLGA2P5 GOLGA2P7 GOLGA5 GOLGA6L10 GOLGA6L4 GOLGA6L5P GOLGA6L9 GOLGA7 GOLGA8A GOLGA8B GOLGA8H GOLGA8IP GOLGA8N
GOLGB1 GOLIM4 GOLM2 GOLPH3L GOPC GOT2P3 GPA33 GPALPP1 GPANK1 GPATCH2 GPATCH8 GPBP1 GPBP1L1 GPC3 GPC6 GPCPD1 GPD2 GPHA2 GPHRA GPHRB GPR107 GPR15 GPR150 GPR155 GPR171
GPR174 GPR18 GPR183 GPR19 GPR31 GPR37 GPR55 GPR65 GPR68 GPR87 GPR88 GPRACR GPRC5C GPRIN3 GPS2P1 GPX2 GPX6 GRAMD1C GRAMD2A GRAMD2B GRAMD4 GRAP2 GRASLND GRB2 GREB1L
GREM2 GRID1 GRID2 GRIK2 GRK2 GRK3 GRK5 GRM1 GRM7 GRSF1 GSK3B GSN GSPT1 GSR GSTA4 GSTCD GSTK1 GSTZ1 GTF2A1 GTF2A1L GTF2B GTF2F2 GTF2H5 GTF3A GTF3C4
GTF3C6 GTPBP3 GTPBP8 GUCY2C GUSBP11 GVINP1 GYG1P3 GYPC GYS2 GZMA GZMK H1-1 H1-2 H1-3 H1-4 H1-5 H1-6 H2AC10P H2AC11 H2AC12 H2AC13 H2AC14 H2AC15 H2AC16 H2AC17
H2AC18 H2AC19 H2AC20 H2AC21 H2AC25 H2AC4 H2AC5P H2AC6 H2AC7 H2AC8 H2AX H2AZ2 H2AZP3 H2BC10 H2BC11 H2BC12 H2BC13 H2BC14 H2BC15 H2BC16P H2BC17 H2BC19P H2BC20P H2BC21 H2BC26
H2BC27P H2BC3 H2BC4 H2BC5 H2BC6 H2BC7 H2BC8 H2BC9 H3-3A H3-3B H3C1 H3C10 H3C11 H3C12 H3C13 H3C14 H3C15 H3C2 H3C3 H3C4 H3C6 H3C7 H3C8 H3P26 H4C1
H4C10P H4C11 H4C12 H4C13 H4C14 H4C15 H4C2 H4C3 H4C4 H4C5 H4C6 H4C7 H4C8 H4C9 HACD3 HACD4 HACE1 HADHAP1 HADHAP2 HARBI1 HASPIN HAUS3 HAUS4 HAVCR1 HBEGF
HBP1 HBS1L HCAR1 HCAR3 HCG11 HCLS1 HDAC1 HDAC3 HDAC8 HDAC9 HDDC3 HDGFL3 HDIP1 HDLBP HEATR5A HEATR6 HEBP2 HECA HECTD1 HECTD3 HECW1 HECW2 HEG1 HELB HELZ
HEMK1 HEPACAM HERC2 HERC2P2 HERPUD1 HERPUD2 HES1 HEXB HEXIM1 HEXIM2 HEY1 HEY2 HFE HGSNAT HHIP HHIP-AS1 HHLA2 HIF1A HIF1AN HIKESHI HINFP HINT1 HIP1R HIPK1 HIPK2
HIRA HISLA HIVEP1 HIVEP2 HIVEP3 HJV HK1 HKDC1 HLA-DQB1 HLA-E HLF HMBS HMCN1 HMGB1 HMGB1P14 HMGB1P3 HMGB1P9 HMGB2 HMGN1P1 HMGN2P16 HMGN2P46 HMGN2P7 HMGN4 HMHB1 HMMR
HMOX2 HMSD HMX2 HMX3 HNRNPA1P32 HNRNPA1P35 HNRNPA1P70 HNRNPA2B1 HNRNPA3 HNRNPC HNRNPD HNRNPF HNRNPH3 HNRNPK HNRNPLL HNRNPR HNRNPUL1 HNRNPUL2 HOATZ HOMER1 HORMAD1 HORMAD2 HPCAL1 HPGD HPGDS
HPS3 HPSE2 HRCT1 HRES1 HRH2 HS3ST3A1 HS3ST3B1 HS6ST3 HSD11B1 HSF4 HSP90AA6P HSP90AB1 HSP90AB4P HSP90B1 HSPA1A HSPA1B HSPA1L HSPA6 HSPA7 HSPA8 HSPA8P18 HSPA8P5 HSPBAP1 HSPD1 HSPD1P1
HSPD1P12 HSPD1P4 HSPD1P6 HSPE1 HTR2B HTRA4 HYCC1 HYCC2 IARS2 IBTK ICA1 ICAM2 ICE2 ICOS ID2 ID3 IDE IDH1 IDI1 IDI2 IDI2-AS1 IDS IER3 IER5 IFI16
IFIH1 IFIT2 IFITM1 IFITM2 IFITM3 IFITM3P2 IFITM3P8 IFITM5 IFNAR2 IFNG IFNGR2 IFNLR1 IFT57 IFT74 IFT80 IFTAPP1 IGBP1C IGBP1P1 IGF1 IGF1R IGF2BP2P2 IGF2BP3 IGF2R IGHA1 IGHD
IGHD1-26 IGHD6-25 IGHD7-27 IGHG1 IGHG3 IGHJ1 IGHJ1P IGHJ2 IGHJ2P IGHJ3 IGHJ3P IGHJ4 IGHJ5 IGHJ6 IGHM IGHV1-3 IGHV1OR15-1 IGHV1OR15-3 IGHV1OR15-4 IGHV2-5 IGHV3-23 IGHV3-30 IGHV3-48 IGHV4-4 IGHV4OR15-8
IGHVIII-2-1 IGHVIII-5-1 IGLC1 IGLJ3 IGLV1-44 IGLV2-14 IGLV2-5 IGLV3-1 IGLV3-19 IGLV3-2 IGLV3-21 IGLV3-25 IGLV3-4 IGLV3-6 IGLV4-3 IGSF3 IGSF6 IKBKE IKZF1 IKZF2 IKZF3 IL10 IL10RA IL10RB IL12B
IL12B-AS1 IL12RB2 IL15 IL16 IL17RA IL18R1 IL18RAP IL19 IL1B IL1RAP IL23R IL24 IL26 IL2RA IL2RB IL31RA IL32 IL33R IL36R IL4 IL4I1 IL4R IL5 IL7R ILRUN
IMMP2L IMMTP1 IMP3 IMPACT IMPDH1P1 ING3 INO80C INPP4B INPP5A INPP5D INPP5F INSIG1 INSR INTS13 INTS5 INTU INVS IPCEF1 IPMK IQCH IQCK IQGAP1 IQGAP2 IQGAP3 IQUB
IRAG2 IRAK2 IRAK3 IRF2 IRF2BP2 IRF2BPL IRF4 IRF6 IRF8 IRS1 IRS2 IRX5 ISG20 ISM1 IST1 ISY1 ITGA2 ITGA3 ITGA4 ITGA6 ITGAE ITGAV ITGB3BP ITGB7 ITK
ITM2A ITM2B ITPKB ITPR1 ITPR2 ITPRIP IVNS1ABP JAK1 JAK2 JAKMIP1 JAKMIP1-DT JAML JARID2 JAZF1 JDP2 JMJD1C JMJD6 KALRN KANK3 KANSL1 KANSL1-AS1 KAT2B KAT6A KAT6B KAT7
KBTBD2 KBTBD8 KCNA2 KCNA3 KCNAB1 KCNIP2 KCNIP4 KCNK1 KCNK7 KCNMA1 KCNMB2 KCNN4 KCNQ5 KCNS1 KCNU1 KCTD16 KCTD9P3 KDELR3 KDM2A KDM3B KDM4C KDM5B KDM6B KDM7A KDM8
KDSR KHSRPP1 KIAA0040 KIAA0232 KIAA0319L KIAA0408 KIAA0586 KIAA0825 KIAA1143P1 KIAA1191 KIAA1217 KIAA1549 KIAA1586 KIAA2013 KIF11 KIF13B KIF14 KIF16B KIF17 KIF27 KIF2C KIF3A KIF3B KIFAP3 KIR3DX1
KLF12 KLF3 KLF3-AS1 KLF6 KLF7 KLF9 KLHL11 KLHL2 KLHL25 KLHL27 KLHL28 KLHL29 KLHL31 KLHL42 KLHL5 KLHL6 KLRB1 KLRD1 KLRG1 KMO KMT2A KMT2B KMT2C KPNA2P1 KRABD2
KRCC1 KRR1 KRT10 KRT10-AS1 KRT17P2 KRT17P5 KRT18P37 KRT18P45 KRT18P57 KRT25 KRT27 KRT28 KRT8P23 KRT8P24 KRT8P28 KRTAP10-10 KRTAP10-11 KRTAP12-2 KRTAP12-3 KRTAP12-4 KSR1 KYAT1 L2HGDH L3MBTL3 LAIR1
LAIR2 LAMA2 LAMA3 LANCL1 LAPTM4A LARP7 LARS1 LAX1 LAYN LBHD1 LBR LCMT1 LCMT1P1 LCOR LCP1 LDAH LDB2 LDHB LDLR LDLRAD4 LEF1 LEF1-AS1 LEFTY1 LEKR1 LEMD3
LEO1 LEPROTL1 LERFS LETM1 LETM2 LETR1 LGMN LHCGR LHFPL2 LHX8 LHX9 LIAT1 LIMA1 LIMD1 LIMD1-AS1 LIMS1 LIN28AP3 LIN54 LINC-PINT LINC00114 LINC00189 LINC00261 LINC00299 LINC00309 LINC00336
LINC00339 LINC00467 LINC00477 LINC00515 LINC00520 LINC00528 LINC00548 LINC00597 LINC00598 LINC00628 LINC00639 LINC00649 LINC00656 LINC00847 LINC00857 LINC00862 LINC00869 LINC00877 LINC00885 LINC00886 LINC00907 LINC00938 LINC00954 LINC00992 LINC01010
LINC01089 LINC01122 LINC01138 LINC01139 LINC01142 LINC01252 LINC01305 LINC01366 LINC01554 LINC01556 LINC01588 LINC01619 LINC01686 LINC01711 LINC01896 LINC01907 LINC01999 LINC02076 LINC02175 LINC02288 LINC02453 LINC02481 LINC02483 LINC02487 LINC02520
LINC02595 LINC02649 LINC02656 LINC02694 LINC02709 LINC02774 LINC02789 LINC02800 LINC03033 LINC03043 LINC03048 LINC03066 LINC03227 LINC03235 LINS1 LIPA LIPC LIPM LITAF LLGL1 LMAN2L LMBR1 LMCD1 LMNB1 LMO2
LMO4 LMOD3 LNPEP LOC105372990 LOC148696 LOC154761 LOC220077 LOC283045 LOC283683 LOC284009 LOC284788 LOC285762 LOC286297 LOC339966 LOC340184 LOC344967 LOC345471 LOC359819 LOC374443 LOC390600 LOC391136 LOC391674 LOC399975 LOC400347 LOC401261
LOC401589 LOC401703 LOC402641 LOC440570 LOC440742 LOC441806 LOC441914 LOC606724 LOC642131 LOC642696 LOC644285 LOC644634 LOC644936 LOC646358 LOC646828 LOC646999 LOC653303 LOC727751 LOC729200 LOC729291 LOC729316 LPAL2 LPAR3 LPAR6 LPCAT4
LPGAT1 LPIN1 LPIN2 LPP LPXN LRBA LRCH1 LRIG1 LRIT1 LRIT2 LRP1 LRP10 LRP11 LRP2 LRP2BP LRP4 LRP5 LRP6 LRPPRC LRRC1 LRRC2 LRRC2-AS1 LRRC23 LRRC28 LRRC37A
LRRC37A2 LRRC37A3 LRRC37A4P LRRC37B LRRC39 LRRC46 LRRC58 LRRC63 LRRC7 LRRC8A LRRC8B LRRC8C LRRC8C-DT LRRC8D LRRFIP1 LRRFIP2 LRRN3 LRRN4CL LSAMP LSG1 LSM14A LSM2 LST1 LTA LTA4H
LTB LTBP1 LUC7L LUC7L2 LUC7L3 LUZP1 LUZP2 LY6G5B LY6G5C LY9 LY96 LYPD5 LYPD6B LYPLA1 LYPLA2P1 LYPLAL1-DT LYRM4 LYRM4-AS1 LYRM7 LYSMD2 LYST LYZ LZIC LZTFL1 M6PR
MACC1 MACF1 MACROD2 MAF MAF1P1 MAFK MAJIN MAK MAL MALAT1 MALRD1 MALT1 MAML2 MAML3 MAN1C1 MAN2A2 MAN2B1 MANEA MAP1LC3B MAP1LC3B2 MAP2 MAP2K1 MAP2K2 MAP2K5 MAP2K6
MAP3K1 MAP3K11 MAP3K12 MAP3K13 MAP3K14 MAP3K20 MAP3K20-AS1 MAP3K5 MAP3K6 MAP3K7 MAP3K8 MAP4K2 MAP4K3 MAP4K4 MAP4K5 MAP7 MAPK1 MAPK13 MAPK14 MAPK6P3 MAPK8 MAPK8IP1P1 MAPK8IP1P2 MAPK8IP2 MAPKBP1
MAPRE2 MARCKS MARCKSL1 MARS1 MAST2 MAST4 MAT2B MATCAP1 MAX MB21D2 MBD2 MBLAC1 MBNL1 MBNL1-AS1 MBNL2 MBNL3 MBOAT1 MBP MCC MCCC2 MCCD1 MCF2L2 MCL1 MCM3 MCM4
